Organism: Homo sapiens

Regulation collected from pathway and interaction resources:
AR (Androgen receptor) regulates transcription of [this gene product] [HTRIdb; PMID 20610535]
FOXP3 (Forkhead box protein P3) regulates transcription of [this gene product] [HTRIdb; PMID 20554955]

Intercellular roles and location: intracellular

Target: TTC21B
Identifier: Q7Z4L5
Protein name: Tetratricopeptide repeat protein 21B